ErbB1 downstream signaling

Organism: Homo sapiens
Source: NCI-Nature Pathway Interaction Database erbb1_downstream_pathway

Outcomes:
- apoptosis: inhibited by: BCL-X(L) (BCL2L1) {active}
- apoptosis: inhibited by: BAD {inactive, O-phospho-L-serine at 112}
- apoptosis: inhibited by: BAD {inactive, O-phospho-L-serine at 134}
- translational initiation: positive regulators: 40S S6 ribosomal protein (RPS6) {O-phospho-L-serine at 235, O-phospho-L-serine at 236}
- lamellipodium assembly: positive regulators: CaM/NHE1
- lamellipodium assembly: positive regulators: RALA/GTP {active}
- ruffle organization: positive regulators: Arp2/3 complex {active}
- tight junction assembly: positive regulators: PAR3 (F2RL2) {active, O4'-phospho-L-tyrosine at 1127}
- filopodium assembly: positive regulators: mDia2 (DIAPH3) {active}
- cytoskeleton organization: positive regulators: CDC42/GTP {active}
- degradation: positive regulators: ZFP36
- cell proliferation: positive regulators: Jun {active, O-phospho-L-serine at 63, O-phospho-L-serine at 73}
- cell proliferation: positive regulators: Fos
- cell proliferation: positive regulators: STAT3 (dimer) {active, form 4}
- cell proliferation: positive regulators: STAT1/STAT3 {active}
- cell proliferation: positive regulators: EGR1
- cell proliferation: positive regulators: ERK5 (MAPK7) {active}
- cell migration: positive regulators: MLC2B (MYL11) {active, O-phospho-L-serine at 19}
- cell migration: positive regulators: STAT1/STAT3 {active}
- cell migration: positive regulators: m-calpain (CAPN2) {active, O-phospho-L-serine at 50}

Steps (the source gives no order; links and order are inferred where one step's product is used by another):

Step 1.
Inputs: ARF4/GDP {inactive} + GTP
Outputs: GDP + ARF4/GTP {active} [plasma membrane]
Enzyme or catalyst: EGFR/EGFR/EGF/EGF {active, form 4} [integral to membrane]
Where:
  ARF4/GDP {inactive} = complex of ARF4, GDP
  ARF4/GTP {active} = complex of ARF4, GTP
  EGFR/EGFR/EGF/EGF {active, form 4} = complex of 2 EGF, 2 EGFR {O4'-phospho-L-tyrosine at 1016, O4'-phospho-L-tyrosine at 1069, O4'-phospho-L-tyrosine at 1092, O4'-phospho-L-tyrosine at 1110, O4'-phospho-L-tyrosine at 1172, O4'-phospho-L-tyrosine at 1197}
PMID: 12446727
Next: step 2

Step 2.
Inputs: PLD2
Outputs: PLD2 {active} [plasma membrane]
Enzyme or catalyst: ARF4/GTP {active} [plasma membrane]
PMID: 12446727
Next: step 3

Step 3.
Inputs: Phosphatidylcholine [plasma membrane]
Outputs: Phosphatidic acid [plasma membrane] + Choline
Enzyme or catalyst: PLD2 {active} [plasma membrane]
PMID: 17486115, 9837959
Next: step 7

Step 4. Transport with reaction
Inputs: PKC alpha (PRKCA) {inactive} [cytoplasm]
Outputs: PKC alpha (PRKCA) {active} [plasma membrane]
Enzyme or catalyst: DAG | Ca2+ [cytoplasm]
PMID: 12429840
Next: step 5

Step 5.
Inputs: PLD1
Outputs: PLD1 {active, O-phospho-L-serine at 2, O-phospho-L-threonine at 147, O-phospho-L-serine at 561} [plasma membrane]
Enzyme or catalyst: PKC alpha (PRKCA) {active} [plasma membrane]
PMID: 10441128, 9989263, 12429840
Next: step 6

Step 6.
Inputs: Phosphatidylcholine [plasma membrane]
Outputs: Phosphatidic acid [plasma membrane] + Choline
Enzyme or catalyst: PLD1 {active, O-phospho-L-serine at 2, O-phospho-L-threonine at 147, O-phospho-L-serine at 561} [plasma membrane]
PMID: 7876145, 2123453, 1637333, 9797479, 12429840
Next: step 7

Step 7. Transport with reaction
Inputs: SOS1 [cytoplasm]
Outputs: SOS1 {active} [plasma membrane]
Enzyme or catalyst: Phosphatidic acid [plasma membrane]
PMID: 17486115
Next: step 8

Step 8.
Inputs: RAS family/GDP {inactive} + GTP
Outputs: GDP + RAS family/GDP {active} [plasma membrane]
Enzyme or catalyst: SOS1 {active} [plasma membrane]
Where:
  RAS family/GDP {inactive} = complex of GDP, RAS family
  RAS family = any of H-RAS isoform 2 (HRAS), K-RAS isoform 2A (KRAS), H-RAS isoform 1 (HRAS), K-RAS isoform 2B (KRAS), N-RAS (NRAS)
  RAS family/GDP {active} = complex of RAS family, GTP
PMID: 17486115
Next: step 9, step 97, step 19, step 59, step 22, step 24

Step 9. Transport
Inputs: RALGDS
Outputs: RALGDS [plasma membrane]
Enzyme or catalyst: RAS family/GDP {active} [plasma membrane]
PMID: 9550702, 15034142
Next: step 10

Step 10.
Inputs: RALGDS
Outputs: RALGDS {active}
Location: plasma membrane
Enzyme or catalyst: PDK1 (PDPK1) {active, O-phospho-L-serine at 241} | Akt1 {active, O-phospho-L-threonine at 308, O-phospho-L-serine at 473}
PMID: 17079732, 17052213, 11889038
Next: step 11

Step 11.
Inputs: RALA/GDP {inactive} + GTP
Outputs: GDP + RALA/GTP {active} [plasma membrane]
Enzyme or catalyst: RALGDS {active} [plasma membrane]
Where:
  RALA/GDP {inactive} = complex of RALA, GDP
  RALA/GTP {active} = complex of RALA, GTP
PMID: 15034142, 11889038
Next: step 12, lamellipodium assembly

Step 12.
Inputs: Src
Outputs: Src {active, O4'-phospho-L-tyrosine at 419}
Enzyme or catalyst: RALA/GTP {active} [plasma membrane]
PMID: 12110590, 10675331
Next: step 18, step 13

Step 13. Complex assembly
Inputs: MEKK2/TsAd
Outputs: TSAd (SH2D2A) {O4'-phospho-L-tyrosine} + MEKK2 (MAP3K2) {active, O4'-phospho-L-tyrosine}
Enzyme or catalyst: Src {active, O4'-phospho-L-tyrosine at 419}
Where:
  MEKK2/TsAd = complex of TSAd (SH2D2A), MEKK2 (MAP3K2)
PMID: 12640115
Next: step 14

Step 14.
Inputs: MEK5 (MAP2K5)
Outputs: MEK5 (MAP2K5) {active}
Enzyme or catalyst: MEKK2 (MAP3K2) {active, O4'-phospho-L-tyrosine}
PMID: 12640115
Next: step 15

Step 15.
Inputs: ERK5 (MAPK7)
Outputs: ERK5 (MAPK7) {active} [plasma membrane]
Enzyme or catalyst: MEK5 (MAP2K5) {active}
PMID: 9790194, 11073940, 12640115
Next: step 16, cell proliferation

Step 16. Transport
Inputs: ERK5 (MAPK7) {active} [plasma membrane]
Outputs: ERK5 (MAPK7) {active} [nucleus]
PMID: 12640115
Next: step 17

Step 17.
Inputs: MEF2C
Outputs: MEF2C {active, O-phospho-L-serine at 387}
Location: nucleus
Enzyme or catalyst: ERK5 (MAPK7) {active}
PMID: 11238956, 9384584, 12640115

Step 18.
Inputs: PAR3 (F2RL2)
Outputs: PAR3 (F2RL2) {active, O4'-phospho-L-tyrosine at 1127}
Enzyme or catalyst: Src {active, O4'-phospho-L-tyrosine at 419}
PMID: 17053785
Next: tight junction assembly

Step 19.
Inputs: RIN1
Outputs: RIN1 {active}
Enzyme or catalyst: RAS family/GDP {active} [plasma membrane]
PMID: 11703925
Next: step 20

Step 20.
Inputs: RAB5/GDP {inactive} + GTP
Outputs: RAB5/GTP {active, form 1} + GDP
Enzyme or catalyst: RIN1 {active}
Where:
  RAB5/GDP {inactive} = complex of GDP, RAB5 (RAB5A)
  RAB5/GTP {active, form 1} = complex of RAB5 (RAB5A), GTP
PMID: 11703925
Next: step 21

Step 21.
Inputs: RAB5/GTP {active, form 1} + GDP
Outputs: RAB5/GDP {inactive} + GTP
Enzyme or catalyst: Eps8/RNTRE
Where:
  Eps8/RNTRE = complex of RNTRE (USP6NL) {active}, Eps8
PMID: 11099046
Next: step 20

Step 22. Transport with reaction
Inputs: BRAF [cytoplasm]
Outputs: BRAF {active, O-phospho-L-serine at 578} [plasma membrane]
Enzyme or catalyst: IQGAP1 | RAS family/GDP {active} [plasma membrane]
PMID: 17563371, 8073291, 18567582, 14970219, 16135787
Next: step 23, step 69, step 71, step 65

Step 23.
Inputs: MEK1 (MAP2K1)
Outputs: MEK1 (MAP2K1) {active, O-phospho-L-serine at 218, O-phospho-L-serine at 222}
Enzyme or catalyst: BRAF {active, O-phospho-L-serine at 578} [plasma membrane] | IQGAP1
PMID: 7731720, 17563371, 18567582, 14970219, 16135787

Step 24.
Inputs: PI3K Class IA family {inactive}
Outputs: PI3K Class IA family {active} [plasma membrane]
Enzyme or catalyst: RAS family/GDP {active} [plasma membrane]
Where:
  PI3K Class IA family {inactive} = any of PI3K p110-beta/p85-beta, PI3K p110-alpha/p85-beta, PI3K {form 2}, PI3K-beta, PI3K p110-beta/p55-gamma, PI3K p110-delta/p85-beta, PI3K p110-delta/p55-gamma, PI3K p110-alpha/p55-gamma, PI3K-delta
  PI3K {form 2} = complex of P110-alpha (PIK3CA), PIK3R1
  PI3K-beta = complex of PIK3R1, p110-beta (PIK3CB)
  PI3K Class IA family {active} = any of PI3K p110-beta/p85-beta, PI3K p110-alpha/p85-beta, PI3K {form 2}, PI3K-beta, PI3K p110-beta/p55-gamma, PI3K p110-delta/p85-beta, PI3K p110-delta/p55-gamma, PI3K p110-alpha/p55-gamma, PI3K-delta
PMID: 8052307

Step 25. Complex assembly
Inputs: Eps8/RNTRE + ABI1 + SOS1
Outputs: Eps8/ABI1/SOS1 {form 3} + RNTRE (USP6NL) {inactive}
Enzyme or catalyst: EGFR/EGFR/EGF/EGF {active, form 4} [integral to membrane]
Where:
  Eps8/ABI1/SOS1 {form 3} = complex of ABI1 {active}, Eps8, SOS1 {O4'-phospho-L-tyrosine}
PMID: 15039778, 11099046, 10499589
Next: step 27

Step 26.
Inputs: PI-4-5-P2
Outputs: PI-3-4-5-P3
Location: plasma membrane
Enzyme or catalyst: PI3K Class IA family {active}
PMID: 10648629, 9593664
Next: step 36, step 31, step 47, step 27, step 38, step 32, step 28

Step 27.
Inputs: Eps8/ABI1/SOS1 {form 3}
Outputs: Eps8/ABI1/SOS1 {form 2}
Enzyme or catalyst: PI3K Class IA family {active} [plasma membrane] | PI-3-4-5-P3 [plasma membrane]
Where:
  Eps8/ABI1/SOS1 {form 2} = complex of ABI1 {active}, Eps8, SOS1 {active, O4'-phospho-L-tyrosine}
PMID: 15039778, 12515821, 11777939, 10499589
Next: step 41

Step 28. Transport with reaction
Inputs: VAV2 [cytoplasm]
Outputs: VAV2 {active} [plasma membrane]
Enzyme or catalyst: PI-3-4-5-P3 [plasma membrane]
PMID: 9438848, 12454019
Next: step 42, step 29

Step 29.
Inputs: CDC42/GDP {inactive} + GTP
Outputs: CDC42/GTP {active} [plasma membrane] + GDP
Enzyme or catalyst: VAV2 {active} [plasma membrane]
Where:
  CDC42/GDP {inactive} = complex of CDC42, GDP
  CDC42/GTP {active} = complex of CDC42, GTP
PMID: 14699061
Next: step 30, cell migration, cytoskeleton organization

Step 30.
Inputs: MEKK1 (MAP3K1)
Outputs: MEKK1 (MAP3K1) {active, O-phospho-L-threonine at 1400, O-phospho-L-threonine at 1412}
Enzyme or catalyst: CDC42/GTP {active} [plasma membrane]
PMID: 7600581
Next: step 44

Step 31. Transport with reaction
Inputs: PDK1 (PDPK1)
Outputs: PDK1 (PDPK1) {active} [plasma membrane]
Enzyme or catalyst: PI-3-4-5-P3 [plasma membrane]
Next: step 32

Step 32.
Inputs: Akt1 [cytoplasm]
Outputs: Akt1 {active, O-phospho-L-threonine at 308}
Enzyme or catalyst: PI-3-4-5-P3 [plasma membrane] | PDK1 (PDPK1) {active} [plasma membrane]
PMID: 19401591, 7637810, 15550174, 12242303
Next: step 35, step 33, step 34

Step 33. Complex assembly
Inputs: BAD/BCL-X(L) {form 2}
Outputs: BAD {inactive, O-phospho-L-serine at 134} + BCL-X(L) (BCL2L1) {active}
Enzyme or catalyst: Akt1 {active, O-phospho-L-threonine at 308}
Where:
  BAD/BCL-X(L) {form 2} = complex of BCL-X(L) (BCL2L1), BAD
PMID: 19121340, 10201527, 9346240, 10082559, 9580112
Next: apoptosis

Step 34.
Inputs: Akt1 {active, O-phospho-L-threonine at 308}
Outputs: Akt1 {active, O-phospho-L-threonine at 308, O-phospho-L-serine at 473} [plasma membrane]
Enzyme or catalyst: mTORC2
Where:
  mTORC2 = complex of mTOR, RICTOR, GBL (MLST8), SIN1 (MAPKAP1)
PMID: 19401591, 15718470
Next: apoptosis

Step 35.
Inputs: Akt1 {active, O-phospho-L-threonine at 308}
PMID: 19401591, 16984645, 12172553

Step 36. Transport
Inputs: GAB1 [cytoplasm]
Outputs: GAB1 [plasma membrane]
Enzyme or catalyst: PI-3-4-5-P3 [plasma membrane]
PMID: 10648629
Next: step 37

Step 37.
Inputs: GAB1
Location: plasma membrane

Step 38.
Inputs: PI-3-4-5-P3
Location: plasma membrane

Step 39. Transport with reaction
Inputs: beta 2 chimerin (CHN2) [cytoplasm]
Outputs: beta 2 chimerin (CHN2) {active} [plasma membrane]
Enzyme or catalyst: DAG
PMID: 16628218
Next: step 40

Step 40.
Inputs: RAC1/GTP {active, form 1} [plasma membrane] + GDP
Outputs: RAC1/GDP {inactive, form 1} + GTP
Enzyme or catalyst: beta 2 chimerin (CHN2) {active} [plasma membrane]
Where:
  RAC1/GTP {active, form 1} = complex of Rac1, GTP
  RAC1/GDP {inactive, form 1} = complex of Rac1, GDP
PMID: 16628218
Next: step 41, step 42

Step 41.
Inputs: RAC1/GDP {inactive, form 1} + GTP
Outputs: RAC1/GTP {active, form 1} [plasma membrane] + GDP
Enzyme or catalyst: Eps8/ABI1/SOS1 {form 2}
PMID: 15039778, 12515821, 11099046, 10499589
Next: step 47, step 40, step 43, cell migration, lamellipodium assembly

Step 42.
Inputs: RAC1/GDP {inactive, form 1} + GTP
Outputs: RAC1/GTP {active, form 1} [plasma membrane] + GDP
Enzyme or catalyst: VAV2 {active} [plasma membrane]
PMID: 14699061, 12454019
Next: step 47, step 40, step 43, cell migration, lamellipodium assembly

Step 43.
Inputs: MEKK1 (MAP3K1)
Outputs: MEKK1 (MAP3K1) {active, O-phospho-L-threonine at 1400, O-phospho-L-threonine at 1412}
Enzyme or catalyst: RAC1/GTP {active, form 1} [plasma membrane]
PMID: 9305638, 7992057, 7600581, 9733714, 7600582
Next: step 44

Step 44.
Inputs: MKK4 (MAP2K4)
Outputs: MKK4 (MAP2K4) {active, O-phospho-L-serine at 257, O-phospho-L-threonine at 261}
Enzyme or catalyst: MEKK1 (MAP3K1) {active, O-phospho-L-threonine at 1400, O-phospho-L-threonine at 1412}
PMID: 10400627, 9889102, 9305638, 7992057
Next: step 45

Step 45.
Inputs: JNK1-2
Outputs: JNK1-2-active (MAPK8) {active}
Enzyme or catalyst: MKK4 (MAP2K4) {active, O-phospho-L-serine at 257, O-phospho-L-threonine at 261}
Where:
  JNK1-2 = any of Jnk1 (MAPK8), JNK2 (MAPK9)
  JNK1-2-active (MAPK8) {active} = any of Jnk1 (MAPK8) {active, O-phospho-L-threonine at 183, O4'-phospho-L-tyrosine at 185}, JNK2 (MAPK9) {active, O-phospho-L-threonine at 183, O4'-phospho-L-tyrosine at 185}
PMID: 9305638, 7992057, 7600581, 9448004, 9733714, 7600582, 11099046, 10499589
Next: step 46, apoptosis

Step 46. Transport
Inputs: JNK1-2-active (MAPK8) {active}
Outputs: JNK1-2-active (MAPK8) {active} [nucleus]
Next: step 77, step 76

Step 47.
Inputs: WAVE2/Nap1/Sra1/ABI1/HSPC300 {inactive} [cytoplasm]
Outputs: WAVE2/Nap1/Sra1/AbI1/HSPC300 {active} [cell leading edge]
Enzyme or catalyst: IRSP53 (BAIAP2) | RAC1/GTP {active, form 1} [plasma membrane] | PI-3-4-5-P3 [plasma membrane]
Where:
  WAVE2/Nap1/Sra1/ABI1/HSPC300 {inactive} = complex of Nap1 (NCKAP1), HSPC300 (BRK1), WAVE2 (WASF2), Sra1 (CYFIP2), ABI1
  WAVE2/Nap1/Sra1/AbI1/HSPC300 {active} = complex of WAVE2 (WASF2) {active}, Nap1 (NCKAP1), HSPC300 (BRK1), Sra1 (CYFIP2), ABI1
PMID: 15039778, 14765121, 11777939, 15048123, 12181570
Next: step 48

Step 48.
Inputs: Arp2/3 complex
Outputs: Arp2/3 complex {active}
Location: plasma membrane
Enzyme or catalyst: WAVE2/Nap1/Sra1/AbI1/HSPC300 {active} [cell leading edge]
Where:
  Arp2/3 complex = complex of ARPC5, ARPC3, ARPC4, ARP2 (ACTR2), ARPC1B, ARP3 (ACTR3), ARPC2
  Arp2/3 complex {active} = complex of ARPC5, ARPC3, ARPC4, ARP2 (ACTR2), ARPC1B, ARP3 (ACTR3), ARPC2
PMID: 15048123
Next: ruffle organization

Step 49.
Inputs: RSK2 (RPS6KA3) {O4'-phospho-L-tyrosine at 529}
Outputs: RSK2 (RPS6KA3) {O-phospho-L-serine at 369, O4'-phospho-L-tyrosine at 529}
Enzyme or catalyst: Erk1-2-active (MAPK3) {active}
Where:
  Erk1-2-active (MAPK3) {active} = any of Erk1 (MAPK3) {active, O-phospho-L-threonine at 201, O4'-phospho-L-tyrosine at 203}, Erk2 (MAPK1) {active, O-phospho-L-threonine at 182, O4'-phospho-L-tyrosine at 184}
PMID: 18156174, 12832467, 10856237
Next: step 50

Step 50.
Inputs: RSK2 (RPS6KA3) {O-phospho-L-serine at 369, O4'-phospho-L-tyrosine at 529}
Outputs: RSK2 (RPS6KA3) {active, O-phospho-L-serine at 369, O-phospho-L-serine at 386, O4'-phospho-L-tyrosine at 529}
PMID: 10480933, 10856237
Next: step 51, step 52

Step 51.
Inputs: PDK1 (PDPK1)
Outputs: PDK1 (PDPK1) {active, O-phospho-L-serine at 241}
Enzyme or catalyst: RSK2 (RPS6KA3) {active, O-phospho-L-serine at 369, O-phospho-L-serine at 386, O4'-phospho-L-tyrosine at 529}
PMID: 10480933, 10856237
Next: step 52

Step 52.
Inputs: RSK2 (RPS6KA3) {active, O-phospho-L-serine at 369, O-phospho-L-serine at 386, O4'-phospho-L-tyrosine at 529}
Outputs: RSK2 (RPS6KA3) {active, O-phospho-L-serine at 227, O-phospho-L-serine at 369, O-phospho-L-serine at 386, O4'-phospho-L-tyrosine at 529}
Enzyme or catalyst: PDK1 (PDPK1) {active, O-phospho-L-serine at 241}
PMID: 10480933, 10856237
Next: step 56, step 53

Step 53. Transport
Inputs: RSK2 (RPS6KA3) {active, O-phospho-L-serine at 227, O-phospho-L-serine at 369, O-phospho-L-serine at 386, O4'-phospho-L-tyrosine at 529}
Outputs: RSK2 (RPS6KA3) {active, O-phospho-L-serine at 227, O-phospho-L-serine at 369, O-phospho-L-serine at 386, O4'-phospho-L-tyrosine at 529} [nucleus]
PMID: 1545823
Next: step 54, step 55

Step 54.
Inputs: SRF
Outputs: SRF {O-phospho-L-serine at 103}
Location: nucleus
Enzyme or catalyst: RSK2 (RPS6KA3) {active, O-phospho-L-serine at 227, O-phospho-L-serine at 369, O-phospho-L-serine at 386, O4'-phospho-L-tyrosine at 529}
PMID: 8413226
Next: step 82

Step 55.
Inputs: CREB1
Outputs: CREB1 {active, O-phospho-L-serine at 133}
Location: nucleus
Enzyme or catalyst: RSK2 (RPS6KA3) {active, O-phospho-L-serine at 227, O-phospho-L-serine at 369, O-phospho-L-serine at 386, O4'-phospho-L-tyrosine at 529}
PMID: 8688081, 1545823, 9770464

Step 56.
Inputs: 40S S6 ribosomal protein (RPS6)
Outputs: 40S S6 ribosomal protein (RPS6) {O-phospho-L-serine at 235, O-phospho-L-serine at 236}
Enzyme or catalyst: RSK2 (RPS6KA3) {active, O-phospho-L-serine at 227, O-phospho-L-serine at 369, O-phospho-L-serine at 386, O4'-phospho-L-tyrosine at 529}
PMID: 17360704
Next: translational initiation

Step 57. Complex assembly
Inputs: PPP2R1A/PPP2CA + PPP2R2A
Outputs: PPP2R1A/PPP2CA/PPP2R2A {active}
Enzyme or catalyst: EGFR/EGFR/EGF/EGF {active, form 4} [integral to membrane]
Where:
  PPP2R1A/PPP2CA = complex of PPP2CA, PPP2R1A
  PPP2R1A/PPP2CA/PPP2R2A {active} = complex of PPP2R2A, PPP2CA, PPP2R1A
PMID: 12932319
Next: step 72, step 58

Step 58. Complex assembly
Inputs: KSR/14-3-3
Outputs: 14-3-3 family + KSR (KSR1) {active} [plasma membrane]
Enzyme or catalyst: PPP2R1A/PPP2CA/PPP2R2A {active}
Where:
  KSR/14-3-3 = complex of 14-3-3 family, KSR1 {inactive, O-phospho-L-serine at 392}
  14-3-3 family = any of YWHAH, YWHAZ, YWHAQ, YWHAS (SFN), 14-3-3 E (YWHAE), YWHAG, YWHAB
PMID: 12932319
Next: step 67, step 66, step 97, step 59, step 68, step 64, step 69, step 70, step 71, step 65

Step 59.
Inputs: BRAF
Outputs: BRAF {active}
Location: plasma membrane
Enzyme or catalyst: KSR (KSR1) {active} | RAS family/GDP {active}
PMID: 8073291, 19541618
Next: step 60

Step 60. Complex assembly
Inputs: BRAF {active} [plasma membrane] + RAF1 {active, O-phospho-L-threonine at 269, O-phospho-L-serine at 338} [plasma membrane]
Outputs: RAF1/BRAF {active}
Where:
  RAF1/BRAF {active} = complex of BRAF, RAF1
PMID: 16508002, 19710016
Next: step 62, step 63, step 61

Step 61.
Inputs: MEK2 (MAP2K2)
Outputs: MEK2 (MAP2K2) {active, O-phospho-L-serine at 222, O-phospho-L-serine at 226}
Enzyme or catalyst: RAF1/BRAF {active}
PMID: 16508002
Next: step 66

Step 62.
Inputs: MEK1 (MAP2K1)
Outputs: MEK1 (MAP2K1) {active, O-phospho-L-serine at 218, O-phospho-L-serine at 222}
Enzyme or catalyst: RAF1/BRAF {active}
PMID: 16508002

Step 63.
Inputs: RAF1/BRAF {active}
Outputs: RAF1/BRAF {inactive}
Enzyme or catalyst: Erk1-2-active (MAPK3) {active}
Where:
  RAF1/BRAF {inactive} = complex of BRAF {O-phospho-L-threonine at 753}, RAF1
PMID: 16508002, 8621729

Step 64.
Inputs: MEK2 (MAP2K2)
Outputs: MEK2 (MAP2K2) {active, O-phospho-L-serine at 222, O-phospho-L-serine at 226}
Enzyme or catalyst: KSR (KSR1) {active} [plasma membrane] | RAF1 {active, O-phospho-L-serine at 269, O-phospho-L-serine at 338, O-phospho-L-serine at 471, O-phospho-L-serine at 621} [plasma membrane]
PMID: 19541618, 19219045
Next: step 66

Step 65.
Inputs: MEK2 (MAP2K2)
Outputs: MEK2 (MAP2K2) {active, O-phospho-L-serine at 222, O-phospho-L-serine at 226}
Enzyme or catalyst: KSR (KSR1) {active} [plasma membrane] | BRAF {active, O-phospho-L-serine at 578} [plasma membrane]
PMID: 19541618
Next: step 66

Step 66.
Inputs: Erk1-2
Outputs: Erk1-2-active (MAPK3) {active}
Enzyme or catalyst: KSR (KSR1) {active} [plasma membrane] | MEK2 (MAP2K2) {active, O-phospho-L-serine at 222, O-phospho-L-serine at 226}
Where:
  Erk1-2 = any of Erk1 (MAPK3), Erk2 (MAPK1)
PMID: 19541618, 19219045

Step 67.
Inputs: Erk1-2
Outputs: Erk1-2-active (MAPK3) {active}
Enzyme or catalyst: MEK1 (MAP2K1) {active, O-phospho-L-serine at 218, O-phospho-L-serine at 222} | KSR (KSR1) {active} [plasma membrane]
PMID: 8248196, 7992057, 10567369, 8226933, 1330321, 19541618

Step 68.
Inputs: KSR (KSR1) {active} [plasma membrane]
Outputs: KSR (KSR1) {inactive, O-phospho-L-threonine at 260, O-phospho-L-threonine at 274, O-phospho-L-serine at 320, O-phospho-L-serine at 443}
Enzyme or catalyst: Erk1-2-active (MAPK3) {active}
PMID: 19541618

Step 69.
Inputs: MEK1 (MAP2K1)
Outputs: MEK1 (MAP2K1) {active, O-phospho-L-serine at 218, O-phospho-L-serine at 222}
Enzyme or catalyst: BRAF {active, O-phospho-L-serine at 578} [plasma membrane] | KSR (KSR1) {active} [plasma membrane]
PMID: 19541618

Step 70.
Inputs: MEK1 (MAP2K1)
Outputs: MEK1 (MAP2K1) {active, O-phospho-L-serine at 218, O-phospho-L-serine at 222}
Enzyme or catalyst: KSR (KSR1) {active} [plasma membrane] | RAF1 {active, O-phospho-L-serine at 269, O-phospho-L-serine at 338, O-phospho-L-serine at 471, O-phospho-L-serine at 621} [plasma membrane]
PMID: 8503013, 8248196, 7992057, 1330321, 19541618

Step 71.
Inputs: BRAF {active, O-phospho-L-serine at 578} [plasma membrane]
Outputs: BRAF {inactive, O-phospho-L-serine at 151, O-phospho-L-threonine at 401, O-phospho-L-serine at 578, O-phospho-L-serine at 750, O-phospho-L-serine at 753}
Enzyme or catalyst: Erk1-2-active (MAPK3) {active} | KSR (KSR1) {active} [plasma membrane]
PMID: 19541618

Step 72.
Inputs: RAF1 {inactive, O-phospho-L-serine at 259, O-phospho-L-serine at 621}
Outputs: RAF1 {O-phospho-L-serine at 621}
Location: cytoplasm
Enzyme or catalyst: PPP2R1A/PPP2CA/PPP2R2A {active}
PMID: 12932319, 16239230
Next: step 97

Step 73. Transport
Inputs: Erk1-2-active (MAPK3) {active}
Outputs: Erk1-2-active (MAPK3) {active} [nucleus]
PMID: 17881733, 9927426, 10567531
Next: step 87, step 81, step 74, step 110, step 78

Step 74.
Inputs: MSK1-2
Outputs: MSK1-2-active (RPS6KA5) {active}
Enzyme or catalyst: Erk1-2-active (MAPK3) {active} [nucleus]
Where:
  MSK1-2 = any of MSK2 (RPS6KA4), MSK1 (RPS6KA5)
  MSK1-2-active (RPS6KA5) {active} = any of MSK2 (RPS6KA4) {active, phosphorylated residue}, MSK1 (RPS6KA5) {active, O-phospho-L-serine at 360, O-phospho-L-threonine at 581}
PMID: 12414794, 11018520
Next: step 75

Step 75.
Inputs: ATF1
Outputs: ATF1 {active, O-phospho-L-serine at 63}
Location: nucleus
Enzyme or catalyst: MSK1-2-active (RPS6KA5) {active}
PMID: 12414794
Next: step 76

Step 76. Gene expression
Product: Jun
Location: nucleus
Positive regulators: ATF1 {active, O-phospho-L-serine at 63} | JNK1-2-active (MAPK8) {active}
PMID: 3136398, 12414794, 1653949, 9448004, 1406636
Next: step 77, step 78, step 80

Step 77.
Inputs: Jun
Outputs: Jun {active, O-phospho-L-serine at 63, O-phospho-L-serine at 73}
Location: nucleus
Enzyme or catalyst: JNK1-2-active (MAPK8) {active}
PMID: 12881422, 9315636, 9305638, 7992057, 7600582
Next: step 79, cell proliferation

Step 78.
Inputs: Jun
Outputs: Jun {active, O-phospho-L-serine at 63, O-phospho-L-serine at 73}
Location: nucleus
Enzyme or catalyst: Erk1-2-active (MAPK3) {active}
PMID: 12881422
Next: step 79, cell proliferation

Step 79.
Inputs: Jun {active, O-phospho-L-serine at 63, O-phospho-L-serine at 73}
Location: nucleus

Step 80.
Inputs: Jun
Location: nucleus

Step 81.
Inputs: ELK1
Outputs: ELK1 {active, O-phospho-L-serine at 383, O-phospho-L-serine at 389}
Location: nucleus
Enzyme or catalyst: Erk1-2-active (MAPK3) {active}
PMID: 8386592, 9927426, 8262053, 7889942
Next: step 86, step 82

Step 82. Complex assembly
Inputs: SRF {O-phospho-L-serine at 103} + ELK1 {active, O-phospho-L-serine at 383, O-phospho-L-serine at 389}
Outputs: ELK1/SRF {active, form 2}
Location: nucleus
Where:
  ELK1/SRF {active, form 2} = complex of ELK1 {active, O-phospho-L-serine at 383, O-phospho-L-serine at 389}, SRF {active, O-phospho-L-serine at 103}
PMID: 8262053, 7889942
Next: step 85, step 83

Step 83. Gene expression
Product: Fos
Location: nucleus
Positive regulators: ELK1/SRF {active, form 2} | CREB1 {active}
Next: step 84, cell proliferation

Step 84.
Inputs: Fos
Location: nucleus

Step 85. Gene expression
Product: FOS (RNA)
Positive regulators: CREB1 {active} [nucleus] | ELK1/SRF {active, form 2} [nucleus]

Step 86. Gene expression
Product: EGR1
Location: nucleus
Positive regulators: ELK1 {active, O-phospho-L-serine at 383, O-phospho-L-serine at 389}
PMID: 19706684, 11152283, 17322878, 11029289, 7958858, 2189103, 2109185
Next: cell proliferation

Step 87.
Inputs: ATF2
Outputs: ATF2 {O-phospho-L-threonine at 71}
Location: nucleus
Enzyme or catalyst: Erk1-2-active (MAPK3) {active}
PMID: 12110590
Next: step 88

Step 88.
Inputs: ATF2 {O-phospho-L-threonine at 71}
Location: nucleus

Step 89.
Inputs: STAT1
Outputs: STAT1 {active, O4'-phospho-L-tyrosine at 701}
Location: cytoplasm
Enzyme or catalyst: EGFR/EGFR/EGF/EGF {form 2} [integral to membrane]
Where:
  EGFR/EGFR/EGF/EGF {form 2} = complex of 2 EGF, 2 EGFR {active, O4'-phospho-L-tyrosine at 1016, O4'-phospho-L-tyrosine at 1069, O4'-phospho-L-tyrosine at 1092, O4'-phospho-L-tyrosine at 1110, O4'-phospho-L-tyrosine at 1172, O4'-phospho-L-tyrosine at 1197}
PMID: 8378775, 7741752, 8621573
Next: step 91

Step 90.
Inputs: STAT3
Outputs: STAT3 {active, O4'-phospho-L-tyrosine at 705}
Location: cytoplasm
Enzyme or catalyst: EGFR/EGFR/EGF/EGF {form 2} [integral to membrane]
Inhibited by: Grb2
PMID: 14498832, 8378774, 8071311, 7680434, 8524316, 7741752, 8378775, 14963038, 8942998, 8621573, 8397445, 8140422
Next: step 91, step 93

Step 91. Complex assembly
Inputs: STAT3 {active, O4'-phospho-L-tyrosine at 705} + STAT1 {active, O4'-phospho-L-tyrosine at 701}
Outputs: STAT1/STAT3 {active}
Location: cytoplasm
Where:
  STAT1/STAT3 {active} = complex of STAT3 {O4'-phospho-L-tyrosine at 705}, STAT1 {O4'-phospho-L-tyrosine at 701}
PMID: 8378775, 8071311, 15284024
Next: step 92

Step 92. Transport
Inputs: STAT1/STAT3 {active} [cytoplasm]
Outputs: STAT1/STAT3 {active} [nucleus]
PMID: 8378774, 8071311, 15284024
Next: cell migration, cell proliferation

Step 93. Complex assembly
Inputs: 2 STAT3 {active, O4'-phospho-L-tyrosine at 705}
Outputs: STAT3 (dimer) {active, form 4}
Location: cytoplasm
Where:
  STAT3 (dimer) {active, form 4} = complex of 2 STAT3 {O4'-phospho-L-tyrosine at 705}
PMID: 8942998, 11278353, 8378774
Next: step 94

Step 94. Transport
Inputs: STAT3 (dimer) {active, form 4} [cytoplasm]
Outputs: STAT3 (dimer) {active, form 4} [nucleus]
PMID: 8942998, 8071311
Next: cell proliferation

Step 95.
Inputs: PKC zeta (PRKCZ)
Outputs: PKC zeta (PRKCZ) {active}
Enzyme or catalyst: PI3K Class IA family {active} [plasma membrane]
PMID: 12183455, 10082559, 10891480
Next: step 96

Step 96. Complex assembly
Inputs: RKIP/RAF1
Outputs: RAF1 {O-phospho-L-serine at 621} [cytoplasm] + RKIP (PEBP1) {O-phospho-L-serine at 153}
Enzyme or catalyst: PKC zeta (PRKCZ) {active}
Where:
  RKIP/RAF1 = complex of RKIP (PEBP1), RAF1 {inactive, O-phospho-L-serine at 621}
PMID: 12551925, 10891480
Next: step 97

Step 97. Transport with reaction
Inputs: RAF1 {O-phospho-L-serine at 621} [cytoplasm]
Outputs: RAF1 {active, O-phospho-L-threonine at 269, O-phospho-L-serine at 338, O-phospho-L-serine at 471, O-phospho-L-serine at 621} [plasma membrane]
Enzyme or catalyst: RAS family/GDP {active} [plasma membrane] | KSR (KSR1) {active} [plasma membrane] | YWHAZ (dimer)
Where:
  YWHAZ (dimer) = complex of 2 YWHAZ
PMID: 8180183, 11134016, 19595761, 1990291, 9665134, 8503013, 16093354, 18775988, 8332195
Next: step 98, step 99

Step 98.
Inputs: RAF1 {active, O-phospho-L-threonine at 269, O-phospho-L-serine at 338, O-phospho-L-serine at 471, O-phospho-L-serine at 621}
Outputs: RAF1 {inactive, O-phospho-L-threonine at 269, O-phospho-L-serine at 471, O-phospho-L-serine at 621}
Location: plasma membrane
Enzyme or catalyst: PP5C (PPP5C) {active}
PMID: 16892053

Step 99.
Inputs: RAF1 {active, O-phospho-L-threonine at 269, O-phospho-L-serine at 338, O-phospho-L-serine at 471, O-phospho-L-serine at 621}
Outputs: RAF1 {active, O-phospho-L-threonine at 269, O-phospho-L-serine at 289, O-phospho-L-serine at 296, O-phospho-L-serine at 301, O-phospho-L-serine at 338, O-phospho-L-serine at 471, O-phospho-L-serine at 621}
Location: plasma membrane
Enzyme or catalyst: Erk1-2-active (MAPK3) {active}
PMID: 16407412

Step 100.
Inputs: MEK1/MEK2 {form 1}
Outputs: MEK1/MEK2 {form 2}
Enzyme or catalyst: RAF1 {active, O-phospho-L-serine at 269, O-phospho-L-serine at 338, O-phospho-L-serine at 471, O-phospho-L-serine at 621} [plasma membrane]
Where:
  MEK1/MEK2 {form 1} = complex of MEK1 (MAP2K1), MEK2 (MAP2K2)
  MEK1/MEK2 {form 2} = complex of MEK1 (MAP2K1) {active, O-phospho-L-serine at 218, O-phospho-L-serine at 222}, MEK2 (MAP2K2) {active, O-phospho-L-serine at 222, O-phospho-L-serine at 226}
PMID: 10567369, 19219045
Next: step 101, step 103

Step 101.
Inputs: MEK1/MEK2 {form 2}
Outputs: MEK1/MEK2 {form 4}
Enzyme or catalyst: Erk1-2-active (MAPK3) {active}
Where:
  MEK1/MEK2 {form 4} = complex of MEK2 (MAP2K2) {active, O-phospho-L-serine at 222, O-phospho-L-serine at 226}, MEK1 (MAP2K1) {active, O-phospho-L-serine at 218, O-phospho-L-serine at 222, O-phospho-L-threonine at 292}
PMID: 8013650, 19219045
Next: step 102

Step 102.
Inputs: MEK1/MEK2 {form 4}
Outputs: MEK1/MEK2 {form 3}
Where:
  MEK1/MEK2 {form 3} = complex of MEK2 (MAP2K2) {inactive}, MEK1 (MAP2K1) {inactive, O-phospho-L-serine at 292}
PMID: 19219045

Step 103.
Inputs: Erk1-2
Outputs: Erk1-2-active (MAPK3) {active}
Enzyme or catalyst: MEK1/MEK2 {form 2}
PMID: 19219045

Step 104. Transport with reaction
Inputs: PKC delta (PRKCD) {inactive} [cytoplasm]
Outputs: PKC delta (PRKCD) {active} [plasma membrane]
Enzyme or catalyst: DAG
PMID: 14747473
Next: step 105

Step 105.
Inputs: MLC2B (MYL11)
Outputs: MLC2B (MYL11) {active, O-phospho-L-serine at 19}
Enzyme or catalyst: PKC delta (PRKCD) {active} [plasma membrane]
PMID: 14747473
Next: cell migration

Step 106.
Inputs: mDia2 (DIAPH3)
Outputs: mDia2 (DIAPH3) {active}
Inhibited by: WAVE2/Nap1/Sra1/ABI1
Where:
  WAVE2/Nap1/Sra1/ABI1 = complex of WAVE2 (WASF2) {active}, Nap1 (NCKAP1), Sra1 (CYFIP2), ABI1
PMID: 18516090
Next: filopodium assembly

Step 107. Gene expression
Product: ZFP36
Positive regulators: Erk1-2-active (MAPK3) {active}
PMID: 17322878
Next: degradation

Step 108.
Inputs: m-calpain (CAPN2)
Outputs: m-calpain (CAPN2) {active, O-phospho-L-serine at 50} [cytoplasm]
Enzyme or catalyst: Erk1-2-active (MAPK3) {active}
PMID: 14993287, 10644690, 11319218
Next: cell migration

Step 109. Gene expression
Product: MKP1 (DUSP1) {active}
Location: nucleus
Positive regulators: Erk1-2-active (MAPK3) {active}
PMID: 8221888, 17322878, 14609431, 12503606
Next: step 110

Step 110.
Inputs: Erk1-2-active (MAPK3) {active}
Outputs: Erk1-2 {inactive}
Location: nucleus
Enzyme or catalyst: MKP1 (DUSP1) {active}
Where:
  Erk1-2 {inactive} = any of Erk1 (MAPK3), Erk2 (MAPK1)
PMID: 8221888, 7939666, 7761091, 9430728

Step 111.
Inputs: SMAD1
Outputs: SMAD1 {O-phospho-L-serine at 187, O-phospho-L-serine at 195, O-phospho-L-serine at 206, O-phospho-L-serine at 214}
Location: cytoplasm
Enzyme or catalyst: Erk1-2-active (MAPK3) {active}
PMID: 9335504
Next: step 112

Step 112.
Inhibited by: SMAD1 {O-phospho-L-serine at 187, O-phospho-L-serine at 195, O-phospho-L-serine at 206, O-phospho-L-serine at 214} [cytoplasm]
PMID: 9335504

Step 113. Complex assembly
Inputs: NHE1 (SLC9A1) [integral to membrane] + CaM
Outputs: CaM/NHE1 [integral to membrane]
Enzyme or catalyst: EGFR/EGFR/EGF/EGF {active, form 4} [integral to membrane]
Where:
  CaM/NHE1 = complex of NHE1 (SLC9A1) {active}, CaM
PMID: 19341767
Next: lamellipodium assembly

Step 114. Gene expression
Product: MKP3 (DUSP6) {active}
Positive regulators: Erk1-2-active (MAPK3) {active}
PMID: 17322878, 8910287
Next: step 115

Step 115.
Inputs: Erk1-2-active (MAPK3) {active}
Outputs: Erk1-2 {inactive}
Enzyme or catalyst: MKP3 (DUSP6) {active}
PMID: 8626780, 14690430, 17322878, 9596579, 8910287

Step 116. Complex assembly
Inputs: BAD/BCL-X(L) {form 2}
Outputs: BAD {inactive, O-phospho-L-serine at 112} + BCL-X(L) (BCL2L1) {active}
Enzyme or catalyst: Erk1-2-active (MAPK3) {active}
PMID: 10597268
Next: apoptosis

Step 117. Complex assembly
Inputs: N-WASP (WASL) + ABI1 {active}
Outputs: ABI1/N-WASP
Where:
  ABI1/N-WASP = complex of ABI1 {active}, N-WASP (WASL) {active}
PMID: 16155590, 14699061
Next: step 118

Step 118.
Inputs: Arp2/3 complex [plasma membrane]
Outputs: Arp2/3 complex {active}
Enzyme or catalyst: ABI1/N-WASP
PMID: 16155590, 14699061

Step 119. Complex assembly
Inputs: PI3K Class IA family {active}
Location: plasma membrane

Step 120.
Inputs: Erk1-2
Outputs: Erk1-2-active (MAPK3) {active}
Enzyme or catalyst: MEK1 (MAP2K1) {active, O-phospho-L-serine at 218, O-phospho-L-serine at 222} | IQGAP1
PMID: 8248196, 17563371, 7992057, 8226933, 11319218, 1330321, 16135787

Step 121. Transport
Inputs: Ca2+
Outputs: Ca2+ [cytoplasm]
Enzyme or catalyst: IP3
PMID: 8940018

Step 122.
Inputs: MEK1 (MAP2K1)
Outputs: MEK1 (MAP2K1) {active, O-phospho-L-serine at 218, O-phospho-L-serine at 222}
Enzyme or catalyst: RAF1 {active, O-phospho-L-threonine at 269, O-phospho-L-serine at 289, O-phospho-L-serine at 296, O-phospho-L-serine at 301, O-phospho-L-serine at 338, O-phospho-L-serine at 471} [plasma membrane]
PMID: 16407412

Members (103): ABI1, ACTR2, ACTR3, AKT1, ARF4, ARPC1B, ARPC2, ARPC3, ARPC4, ARPC5, ATF1, ATF2, BAD, BAIAP2, BCL2L1, BRAF, BRK1, CAPN2, CDC42, CHN2, CREB1, CYFIP2, DIAPH3, DUSP1, DUSP6, EGF, EGFR, EGR1, ELK1, EPS8, F2RL2, FOS, GAB1, GRB2, HRAS, IQGAP1, JUN, KRAS, KSR1, MAP2K1, MAP2K2, MAP2K4, MAP2K5, MAP3K1, MAP3K2, MAPK1, MAPK3, MAPK7, MAPK8, MAPK9, MAPKAP1, MEF2C, MLST8, MTOR, MYL11, NCKAP1, NRAS, P62158, PDPK1, PEBP1, PIK3CA, PIK3CB, PIK3R1, PLD1, PLD2, PPP2CA, PPP2R1A, PPP2R2A, PPP5C, PRKCA, PRKCD, PRKCZ, RAB5A, RAC1, RAF1, RALA, RALGDS, RICTOR, RIN1, RPS6, RPS6KA3, RPS6KA4, RPS6KA5, SFN, SH2D2A, SLC9A1, SMAD1, SOS1, SRC, SRF, STAT1, STAT3, USP6NL, VAV2, WASF2, WASL, YWHAB, YWHAE, YWHAG, YWHAH, YWHAQ, YWHAZ, ZFP36